Pathway figure: Targeting of the axonal guidance signaling by Tat altered miRNA
Paper: The inhibition of microRNAs by HIV-1 Tat suppresses beta catenin activity in astrocytes. Luca Sardo, et al. Retrovirology. 2016;13:25. PMC4826512, Fig. 4
Automatic matches of the figure's words to Homo sapiens gene names (unchecked): PXN, AN, CXCR4, RHOD, FYN, CDCA2, SDC2, FES, FARP2, RND1, EIF4E, CRK

Caption: Targeting of the axonal guidance signaling by Tat altered miRNA. Ingenuity pathway analysis software was used to predict the downstream targets of the 18 tight Tat binders and to visualize the Wnt/β-catenin pathway. The targets of the miRNAs bound by Tat are filled in with gray. miRNAs confirmed to be down-regulated at the whole cell level are shown on the left. The dashed lines indicate targets of these eight miRNAs
